Compound: dTDP-beta-L-evernosamine
KEGG compound C20765
Also called: dTDP-3-amino-2,3,6-trideoxy-3-C-methyl-4-O-methyl-beta-L-arabino-hexopyranose

Reactions:
- dTDP-beta-L-evernosamine + NADPH + H+ + Oxygen <=> dTDP-N-hydroxy-beta-L-evernosamine + NADP+ + H2O (R10662, EC 1.14.13.187)
- dTDP-beta-L-evernosamine + 2 NADPH + 2 H+ + 2 Oxygen <=> dTDP-2,3,6-trideoxy-3-C-methyl-4-O-methyl-3-nitroso-beta-L-arabino-hexopyranose + 2 NADP+ + 3 H2O (R10664, EC 1.14.13.187)
